Transcription factor: ZNF444 (zinc finger protein 444)
Species: Homo sapiens
Database: CollecTRI
Content: signed transcription factor to target gene interactions collected from curated and text-mined resources

Activated targets (1):
- SCARF1 (scavenger receptor class F member 1): ExTRI, TRRUST; PMID 11978792
